Rims2
Organism: Mus musculus
Protein name: Regulating synaptic membrane exocytosis protein 2

Receptors in cell-cell communication lists:
Abca1 (Phospholipid-transporting ATPase ABCA1): listed by Baccin 2020, Cain 2020, LIANA mouse consensus, Skelly 2018; other ligand; curators' verdict: not expressed; PMID 16192289